Retinal dystrophy with or without extraocular anomalies
KEGG disease H02289
Category: Nervous system disease

Retinal dystrophy with or without extraocular anomalies (RDEOA) is an autosomal recessive retinal dystrophy caused by mutations in RCBTB1. In affected individuals, it was found to segregate with retinitis pigmentosa (RP), goiter, primary ovarian insufficiency, and mild intellectual disability. RCBTB1 was shown to be involved in ubiquitination, more specifically as a CUL3 substrate adaptor.

Genes:
* RCBTB1 (RCC1 and BTB domain containing protein 1)

Classification:
* Human diseases in ICD-11 classification > 09 Diseases of the visual system > Disorders of the eyeball posterior segment > Disorders of the retina > 9B70  Inherited retinal dystrophies

Cross-references:
* ICD-11: 9B70
* OMIM: 617175

References:
* Coppieters F et al. Isolated and Syndromic Retinal Dystrophy Caused by Biallelic Mutations in RCBTB1, a Gene Implicated in Ubiquitination. Am J Hum Genet 99:470-80 (2016) doi:10.1016/j.ajhg.2016.06.017
